Data on one enzyme class from the literature (BRENDA)
Reaction: L-glutamine + D-alanine = NH3 + gamma-L-glutamyl-D-alanine
Substrates and products in Pisum sativum: gamma-L-glutamylethylester + D-alanine -> ? (equally effective as L-glutamine) [Kawasaki 1982]; L-glutamine + D-2-amino-n-butanoic acid -> ? [Kawasaki 1982]; L-glutamine + D-alanine -> NH3 + gamma-L-glutamyl-D-alanine (best substrate) [Kawasaki 1982]; L-glutamine + D-phenylalanine -> NH3 + gamma-L-glutamyl-L-phenylalanine [Kawasaki 1982]; no substrates are D-valine, D-leucine, D-aspartic acid, D-glutamic acid, D-serine, D-proline [Kawasaki 1982]; reduced glutathione + D-alanine -> ? (50% as effective as L-glutamine) [Kawasaki 1982]
Inhibitors (-) in Pisum sativum: 6-diazo-5-oxo-L-norleucine [Kawasaki 1982]; citrate (to some extent) [Kawasaki 1982]; L-Serine borate [Kawasaki 1982]; no inhibition by Ca2+, Mg2+, NH4+, and maleate [Kawasaki 1982]
KM in Pisum sativum: 2 mM for L-glutamine [Kawasaki 1982]; 2.9 mM for D-alanine [Kawasaki 1982]
Specific activity in Pisum sativum: 0.245 µmol/min/mg [Kawasaki 1982]
Source tissue in Pisum sativum: seedling (decotyledonized) [Kawasaki 1982]
pH optimum in Pisum sativum: 9.5 [Kawasaki 1982]
Temperature optimum in Pisum sativum: 37 °C (assay at) [Kawasaki 1982]
Purification in Pisum sativum: partial [Kawasaki 1982]

Enzyme: EC 2.3.2.14: D-alanine gamma-glutamyltransferase.
Class: Transferases > Acyltransferases > Aminoacyltransferases
Protein in Pisum sativum: cv. Alaska [Kawasaki 1982]

References:
[Kawasaki 1982] Kawasaki, Y.; Ogawa, T.; Sasaoka, K. Occurence and some properties of a novel gamma-glutamyltransferase responsible for the synthesis of gamma-L-glutamyl-D-alanine in pea seedlings (1982), Biochim. Biophys. Acta, 716, 194-200.